Curated chemical-gene interactions, Comparative Toxicogenomics Database (part 32 of 72)
Organism: Homo sapiens

- [Air Pollutants results in increased abundance of the compound analog] which results in decreased expression of LCAT mRNA (PMID 38156290)
- [Air Pollutants results in increased abundance of the compound] which results in increased expression of LCE1B mRNA (PMID 38156290)
- [Air Pollutants results in increased abundance of the compound] which results in decreased expression of LCLAT1 mRNA (PMID 37586242)
- [Air Pollutants results in increased abundance of the compound] which results in decreased expression of LCN1 mRNA (PMID 38200189)
- [Air Pollutants results in increased abundance of the compound] which results in increased expression of LCN1 mRNA (PMID 37586242)
- [Air Pollutants results in increased abundance of the compound] which results in increased expression of LCN12 mRNA (PMID 37586242)
- [Air Pollutants results in increased abundance of the compound analog] which results in increased expression of LCN2 mRNA (PMID 38156290)
- [Air Pollutants results in increased abundance of the compound] which results in decreased expression of LCN2 mRNA (PMID 38200189)
- [Air Pollutants results in increased abundance of the compound] which results in increased expression of LCN2 mRNA (PMID 38156290)
- [Vehicle Emissions results in increased abundance of the compound] which results in increased expression of LCOR mRNA (PMID 36877189)
- [Air Pollutants results in increased abundance of the compound] which results in decreased expression of LCORL mRNA (PMID 37586242)
- [Air Pollutants results in increased abundance of the compound] which results in increased expression of LCP1 mRNA (PMID 37586242, 38156290)
- [Air Pollutants results in increased abundance of the compound] which results in decreased expression of LDAH mRNA (PMID 37586242)
- [Air Pollutants results in increased abundance of the compound] which results in decreased expression of LDHA mRNA (PMID 37586242, 38156290)
- [Air Pollutants results in increased abundance of the compound] which results in decreased expression of LDHAL6B mRNA (PMID 38200189)
- [Air Pollutants results in increased abundance of the compound] which results in decreased expression of LDHB mRNA (PMID 37586242)
- [[Gasoline co-treated with 1-Butanol] results in increased abundance of [the compound co-treated with Polycyclic Aromatic Hydrocarbons]] which results in decreased expression of LDLR mRNA (PMID 29432896)
- [[Gasoline co-treated with Ethanol] results in increased abundance of [the compound co-treated with Polycyclic Aromatic Hydrocarbons]] which results in decreased expression of LDLR mRNA (PMID 29432896)
- [[Gasoline co-treated with isobutyl alcohol] results in increased abundance of [the compound co-treated with Polycyclic Aromatic Hydrocarbons]] which results in decreased expression of LDLR mRNA (PMID 29432896)
- [Gasoline results in increased abundance of [the compound co-treated with Polycyclic Aromatic Hydrocarbons]] which results in decreased expression of LDLR mRNA (PMID 29432896)
- [Air Pollutants results in increased abundance of the compound] which results in decreased expression of LDLRAD3 mRNA (PMID 37586242, 38156290)
- [Air Pollutants results in increased abundance of the compound analog] which results in decreased expression of LDOC1 mRNA (PMID 38156290)
- [Air Pollutants results in increased abundance of the compound] which results in decreased expression of LDOC1 mRNA (PMID 38156290)
- [Air Pollutants results in increased abundance of the compound] which results in increased expression of LELP1 mRNA (PMID 37586242)
- [Air Pollutants results in increased abundance of the compound] which results in decreased expression of LEMD3 mRNA (PMID 37586242)
- [Air Pollutants results in increased abundance of the compound] which results in increased expression of LENG8 mRNA (PMID 37586242)
- [Air Pollutants results in increased abundance of the compound] which results in decreased expression of LEP mRNA (PMID 32487172)
- [Air Pollutants results in increased abundance of the compound] which results in decreased expression of LEPROT mRNA (PMID 38156290)
- [Vehicle Emissions results in increased abundance of the compound] which results in increased expression of LEPROTL1 mRNA (PMID 36877189)
- [Air Pollutants results in increased abundance of the compound analog] which results in decreased expression of LFNG mRNA (PMID 38156290)
- [Air Pollutants results in increased abundance of the compound] which results in decreased expression of LFNG mRNA (PMID 38156290)
- [Air Pollutants results in increased abundance of the compound analog] which results in decreased expression of LGALS1 mRNA (PMID 38156290)
- [Air Pollutants results in increased abundance of the compound] which results in decreased expression of LGALS1 mRNA (PMID 37586242, 38156290)
- [[Gasoline co-treated with isobutyl alcohol] results in increased abundance of [the compound co-treated with Polycyclic Aromatic Hydrocarbons]] which results in decreased expression of LGALS1 mRNA (PMID 29432896)
- [Air Pollutants results in increased abundance of the compound] which affects the expression of LGALS2 mRNA (PMID 27903268)
- [Air Pollutants results in increased abundance of the compound] which results in increased expression of LGALS2 mRNA (PMID 37586242)
- [Air Pollutants results in increased abundance of the compound] which results in increased expression of LGALS3 mRNA (PMID 38156290)
- [Air Pollutants results in increased abundance of the compound] which results in decreased expression of LGALS3BP mRNA (PMID 38156290)
- [[Gasoline co-treated with 1-Butanol] results in increased abundance of [the compound co-treated with Polycyclic Aromatic Hydrocarbons]] which results in increased expression of LGALS3BP mRNA (PMID 29432896)
- [Vehicle Emissions results in increased abundance of the compound] which results in increased expression of LGALS3BP mRNA (PMID 36877189)
- [Air Pollutants results in increased abundance of [the compound co-treated with Nitrogen Dioxide]] which results in increased expression of LGMN mRNA (PMID 35091019)
- [Air Pollutants results in increased abundance of the compound] which results in decreased expression of LGR4 mRNA (PMID 38156290)
- [Air Pollutants results in increased abundance of the compound] which results in increased expression of LHFPL2 mRNA (PMID 38156290)
- [[Gasoline co-treated with Ethanol] results in increased abundance of [the compound co-treated with Polycyclic Aromatic Hydrocarbons]] which results in increased expression of LHFPL2 mRNA (PMID 29432896)
- [Air Pollutants results in increased abundance of the compound] which results in decreased expression of LHFPL6 mRNA (PMID 37586242)
- [Air Pollutants results in increased abundance of the compound] which results in increased expression of LHX1 mRNA (PMID 37586242)
- [Air Pollutants results in increased abundance of the compound] which results in increased expression of LHX5 mRNA (PMID 37586242)
- [Air Pollutants results in increased abundance of the compound] which results in decreased expression of LIAS mRNA (PMID 37586242)
- [Air Pollutants results in increased abundance of the compound analog] which results in increased expression of LIF mRNA (PMID 38156290)
- [Air Pollutants results in increased abundance of the compound] which results in increased expression of LIF mRNA (PMID 37586242, 38156290)
- [[Gasoline co-treated with 1-Butanol] results in increased abundance of [the compound co-treated with Polycyclic Aromatic Hydrocarbons]] which results in increased expression of LIF mRNA (PMID 29432896)
- [Air Pollutants results in increased abundance of the compound] which results in increased expression of LIF-AS2 mRNA (PMID 38156290)
- [Air Pollutants results in increased abundance of the compound analog] which results in decreased expression of LIFR mRNA (PMID 38156290)
- [Air Pollutants results in increased abundance of the compound] which results in decreased expression of LIFR mRNA (PMID 38156290)
- the compound inhibits the reaction [[dihydroxy-vitamin D3 co-treated with Dexamethasone] results in increased expression of LILRB4A protein] (PMID 28463086)
- [Air Pollutants results in increased abundance of the compound] which results in increased expression of LILRB5 mRNA (PMID 37586242)
- [[Gasoline co-treated with 1-Butanol] results in increased abundance of [the compound co-treated with Polycyclic Aromatic Hydrocarbons]] which results in increased expression of LIMA1 mRNA (PMID 29432896)
- [[Gasoline co-treated with isobutyl alcohol] results in increased abundance of [the compound co-treated with Polycyclic Aromatic Hydrocarbons]] which results in increased expression of LIMA1 mRNA (PMID 29432896)
- [Vehicle Emissions results in increased abundance of the compound] which affects the expression of LIMA1 mRNA (PMID 36877189)
- [Vehicle Emissions results in increased abundance of the compound] which results in increased expression of LIMCH1 mRNA (PMID 36877189)
- [Air Pollutants results in increased abundance of the compound analog] which results in decreased expression of LIMD2 mRNA (PMID 38156290)
- [Air Pollutants results in increased abundance of the compound] which results in increased expression of LIMD2 mRNA (PMID 37586242)
- [Air Pollutants results in increased abundance of the compound] which affects the methylation of LIME1 gene (PMID 29935799)
- [Air Pollutants results in increased abundance of the compound] which results in increased expression of LIMK1 mRNA (PMID 37586242)
- [Air Pollutants results in increased abundance of the compound analog] which results in decreased expression of LIMS2 mRNA (PMID 38156290)
- [Air Pollutants results in increased abundance of the compound] which results in decreased expression of LIMS2 mRNA (PMID 38156290)
- LIN28B protein affects the reaction [the compound results in decreased expression of MIRLET7D mRNA] (PMID 30172002)
- LIN28B protein affects the reaction [the compound results in decreased expression of MIRLET7G mRNA] (PMID 30172002)
- [Air Pollutants results in increased abundance of the compound] which results in decreased expression of LIN52 mRNA (PMID 37586242)
- [Air Pollutants results in increased abundance of the compound] which results in decreased expression of LIN7C mRNA (PMID 37586242)
- [Air Pollutants results in increased abundance of the compound] which results in increased expression of LINC00028 mRNA (PMID 37586242)
- [Air Pollutants results in increased abundance of the compound] which results in increased expression of LINC00113 mRNA (PMID 37586242)
- [Air Pollutants results in increased abundance of the compound] which results in decreased expression of LINC00173 mRNA (PMID 38156290)
- [Air Pollutants results in increased abundance of the compound] which results in increased expression of LINC00265 mRNA (PMID 37586242)
- [Air Pollutants results in increased abundance of the compound] which results in increased expression of LINC00311 mRNA (PMID 37586242)
- [Air Pollutants results in increased abundance of the compound] which results in decreased expression of LINC00336 mRNA (PMID 38200189)
- [Air Pollutants results in increased abundance of the compound] which results in decreased expression of LINC00339 mRNA (PMID 37586242)
- [Air Pollutants results in increased abundance of the compound] which results in increased expression of LINC00342 mRNA (PMID 37586242)
- [Air Pollutants results in increased abundance of the compound] which results in decreased expression of LINC00452 mRNA (PMID 38200189)
- [Air Pollutants results in increased abundance of the compound analog] which results in increased expression of LINC00471 mRNA (PMID 38156290)
- [Air Pollutants results in increased abundance of the compound] which results in increased expression of LINC00471 mRNA (PMID 38156290)
- [Air Pollutants results in increased abundance of the compound] which results in increased expression of LINC00482 mRNA (PMID 37586242)
- [Air Pollutants results in increased abundance of the compound] which results in increased expression of LINC00536 mRNA (PMID 37586242)
- [Air Pollutants results in increased abundance of the compound] which results in decreased expression of LINC00563 mRNA (PMID 38200189)
- [Air Pollutants results in increased abundance of the compound] which results in increased expression of LINC00571 mRNA (PMID 38156290)
- [Air Pollutants results in increased abundance of the compound] which results in increased expression of LINC00641 mRNA (PMID 37586242)
- [Air Pollutants results in increased abundance of the compound] which results in decreased expression of LINC00642 mRNA (PMID 38200189)
- [Air Pollutants results in increased abundance of the compound analog] which results in increased expression of LINC00662 mRNA (PMID 38156290)
- 2-methyl-2H-pyrazole-3-carboxylic acid (2-methyl-4-o-tolylazophenyl)amide inhibits the reaction [the compound results in increased expression of LINC00680 mRNA] (PMID 28655636)
- [Air Pollutants results in increased abundance of the compound analog] which results in increased expression of LINC00707 mRNA (PMID 38156290)
- [Air Pollutants results in increased abundance of the compound] which results in increased expression of LINC00707 mRNA (PMID 38156290)
- [Air Pollutants results in increased abundance of the compound] which results in increased expression of LINC00857 mRNA (PMID 37586242)
- [Air Pollutants results in increased abundance of the compound] which results in decreased expression of LINC00885 mRNA (PMID 38156290)
- [Air Pollutants results in increased abundance of the compound] which affects the expression of LINC00886 mRNA (PMID 38156290)
- [Air Pollutants results in increased abundance of the compound] which results in increased expression of LINC00895 mRNA (PMID 37586242)
- [Air Pollutants results in increased abundance of the compound] which results in increased expression of LINC00926 mRNA (PMID 37586242)
- [Air Pollutants results in increased abundance of the compound] which results in increased expression of LINC00937 mRNA (PMID 37586242)
- [[Gasoline co-treated with Ethanol] results in increased abundance of [the compound co-treated with Polycyclic Aromatic Hydrocarbons]] which results in decreased expression of LINC00938 mRNA (PMID 29432896)
- [Air Pollutants results in increased abundance of the compound] which results in increased expression of LINC00954 mRNA (PMID 37586242)
- [Air Pollutants results in increased abundance of the compound analog] which results in decreased expression of LINC00957 mRNA (PMID 38156290)
- [Air Pollutants results in increased abundance of the compound] which results in decreased expression of LINC00957 mRNA (PMID 38156290)
- [[Gasoline co-treated with 1-Butanol] results in increased abundance of [the compound co-treated with Polycyclic Aromatic Hydrocarbons]] which results in decreased expression of LINC00957 mRNA (PMID 29432896)
- [Air Pollutants results in increased abundance of the compound] which results in decreased expression of LINC00964 mRNA (PMID 38156290)
- [Air Pollutants results in increased abundance of the compound analog] which results in decreased expression of LINC00968 mRNA (PMID 38156290)
- [Air Pollutants results in increased abundance of the compound] which results in decreased expression of LINC00968 mRNA (PMID 37586242, 38156290)
- [Air Pollutants results in increased abundance of the compound] which results in increased expression of LINC01000 mRNA (PMID 37586242)
- [Air Pollutants results in increased abundance of the compound] which results in decreased expression of LINC01003 mRNA (PMID 37586242)
- [Air Pollutants results in increased abundance of the compound analog] which results in increased expression of LINC01012 mRNA (PMID 38156290)
- [Air Pollutants results in increased abundance of the compound] which results in increased expression of LINC01012 mRNA (PMID 38156290)
- [Air Pollutants results in increased abundance of the compound] which results in decreased expression of LINC01013 mRNA (PMID 32487172)
- [Air Pollutants results in increased abundance of the compound] which results in increased expression of LINC01023 mRNA (PMID 37586242)
- [Air Pollutants results in increased abundance of the compound] which affects the methylation of LINC01070 gene (PMID 35835166)
- [Air Pollutants results in increased abundance of the compound] which results in decreased expression of LINC01094 mRNA (PMID 37586242)
- [Air Pollutants results in increased abundance of the compound] which results in decreased expression of LINC01116 mRNA (PMID 37586242)
- [Gasoline results in increased abundance of [the compound co-treated with Polycyclic Aromatic Hydrocarbons]] which results in increased expression of LINC01160 mRNA (PMID 29432896)
- [[Gasoline co-treated with 1-Butanol] results in increased abundance of [the compound co-treated with Polycyclic Aromatic Hydrocarbons]] which results in decreased expression of LINC01205 mRNA (PMID 29432896)
- [Air Pollutants results in increased abundance of the compound] which results in increased expression of LINC01220 mRNA (PMID 37586242)
- [Air Pollutants results in increased abundance of the compound analog] which results in decreased expression of LINC01224 mRNA (PMID 38156290)
- [Air Pollutants results in increased abundance of the compound] which results in decreased expression of LINC01224 mRNA (PMID 38156290)
- [Air Pollutants results in increased abundance of the compound] which results in increased expression of LINC01347 mRNA (PMID 37586242)
- [Air Pollutants results in increased abundance of the compound] which results in increased expression of LINC01350 mRNA (PMID 37586242)
- [Air Pollutants results in increased abundance of the compound] which results in decreased expression of LINC01503 mRNA (PMID 38156290)
- [Air Pollutants results in increased abundance of the compound] which results in increased expression of LINC01563 mRNA (PMID 37586242)
- [Air Pollutants results in increased abundance of the compound] which results in increased expression of LINC01564 mRNA (PMID 38156290)
- [Air Pollutants results in increased abundance of the compound] which results in increased expression of LINC01569 mRNA (PMID 38156290)
- [Air Pollutants results in increased abundance of the compound] which results in increased expression of LINC01607 mRNA (PMID 38156290)
- [Air Pollutants results in increased abundance of the compound] which results in increased expression of LINC01629 mRNA (PMID 38156290)
- [Air Pollutants results in increased abundance of the compound] which results in decreased expression of LINC01686 mRNA (PMID 38200189)
- [Air Pollutants results in increased abundance of the compound] which results in increased expression of LINC01686 mRNA (PMID 37586242)
- [Air Pollutants results in increased abundance of the compound] which results in increased expression of LINC01687 mRNA (PMID 37586242)
- [Air Pollutants results in increased abundance of the compound] which results in increased expression of LINC01730 mRNA (PMID 37586242)
- [Air Pollutants results in increased abundance of the compound] which results in decreased expression of LINC01741 mRNA (PMID 38200189)
- [Air Pollutants results in increased abundance of the compound] which results in increased expression of LINC01743 mRNA (PMID 37586242)
- [Air Pollutants results in increased abundance of the compound] which results in decreased expression of LINC01800 mRNA (PMID 38200189)
- 2-methyl-2H-pyrazole-3-carboxylic acid (2-methyl-4-o-tolylazophenyl)amide inhibits the reaction [the compound results in increased expression of LINC01816 mRNA] (PMID 28655636)
- [Air Pollutants results in increased abundance of the compound analog] which results in decreased expression of LINC01843 mRNA (PMID 38156290)
- [Air Pollutants results in increased abundance of the compound] which results in decreased expression of LINC01843 mRNA (PMID 38156290)
- [Air Pollutants results in increased abundance of the compound] which results in increased expression of LINC01858 mRNA (PMID 37586242)
- [Air Pollutants results in increased abundance of the compound] which affects the methylation of LINC01874 gene (PMID 35835166)
- [Air Pollutants results in increased abundance of the compound] which results in decreased expression of LINC01940 mRNA (PMID 38200189)
- [Air Pollutants results in increased abundance of the compound] which results in decreased expression of LINC02035 mRNA (PMID 37586242)
- [Air Pollutants results in increased abundance of the compound] which results in decreased expression of LINC02037 mRNA (PMID 38200189)
- [Air Pollutants results in increased abundance of the compound] which results in increased expression of LINC02099 mRNA (PMID 37586242)
- [Air Pollutants results in increased abundance of the compound] which results in decreased expression of LINC02151 mRNA (PMID 38200189)
- [Air Pollutants results in increased abundance of the compound] which results in increased expression of LINC02178 mRNA (PMID 38156290)
- [Air Pollutants results in increased abundance of the compound] which results in decreased expression of LINC02245 mRNA (PMID 38156290)
- [Air Pollutants results in increased abundance of the compound] which results in decreased expression of LINC02289 mRNA (PMID 38156290)
- [Air Pollutants results in increased abundance of the compound] which results in increased expression of LINC02321 mRNA (PMID 38156290)
- [Air Pollutants results in increased abundance of the compound analog] which results in increased expression of LINC02323 mRNA (PMID 38156290)
- [Air Pollutants results in increased abundance of the compound] which results in increased expression of LINC02323 mRNA (PMID 38156290)
- [Air Pollutants results in increased abundance of the compound] which results in decreased expression of LINC02331 mRNA (PMID 38156290)
- [Air Pollutants results in increased abundance of the compound] which results in decreased expression of LINC02381 mRNA (PMID 37586242)
- [Air Pollutants results in increased abundance of the compound] which results in decreased expression of LINC02482 mRNA (PMID 38156290)
- [Air Pollutants results in increased abundance of the compound] which results in increased expression of LINC02609 mRNA (PMID 38156290)
- [Air Pollutants results in increased abundance of the compound analog] which results in increased expression of LINC02693 mRNA (PMID 38156290)
- [Air Pollutants results in increased abundance of the compound] which results in increased expression of LINC02693 mRNA (PMID 38156290)
- [Air Pollutants results in increased abundance of the compound] which results in increased expression of LINC02742 mRNA (PMID 38156290)
- [Air Pollutants results in increased abundance of the compound] which results in increased expression of LINC02762 mRNA (PMID 38156290)
- [Air Pollutants results in increased abundance of the compound] which results in increased expression of LINC02772 mRNA (PMID 38200189)
- [Air Pollutants results in increased abundance of the compound] which results in decreased expression of LINC02837 mRNA (PMID 38200189)
- [Air Pollutants results in increased abundance of the compound] which results in increased expression of LINC02870 mRNA (PMID 37586242)
- [Air Pollutants results in increased abundance of the compound] which results in decreased expression of LINC02908 mRNA (PMID 38200189)
- [Air Pollutants results in increased abundance of the compound] which results in decreased expression of LINC02918 mRNA (PMID 38200189)
- [Air Pollutants results in increased abundance of the compound] which results in decreased expression of LINC02958 mRNA (PMID 38156290)
- [Air Pollutants results in increased abundance of the compound analog] which results in decreased expression of LINC02984 mRNA (PMID 38156290)
- [Air Pollutants results in increased abundance of the compound] which results in decreased expression of LINC02984 mRNA (PMID 38156290)
- [Air Pollutants results in increased abundance of the compound] which results in decreased expression of LINC03029 mRNA (PMID 38200189)
- [Air Pollutants results in increased abundance of the compound] which results in decreased expression of LINC03063 mRNA (PMID 38156290)
- [Air Pollutants results in increased abundance of the compound] which results in increased expression of LINC-PINT mRNA (PMID 37586242)
- [Air Pollutants results in increased abundance of the compound] which results in decreased expression of LIPA mRNA (PMID 38156290)
- [Air Pollutants results in increased abundance of the compound] which results in increased expression of LIPE mRNA (PMID 37586242)
- [Air Pollutants results in increased abundance of the compound analog] which results in increased expression of LIPG mRNA (PMID 38156290)
- [Air Pollutants results in increased abundance of the compound] which results in increased expression of LIPG mRNA (PMID 38156290)
- [[Gasoline co-treated with 1-Butanol] results in increased abundance of [the compound co-treated with Polycyclic Aromatic Hydrocarbons]] which results in increased expression of LITAF mRNA (PMID 29432896)
- [[Gasoline co-treated with isobutyl alcohol] results in increased abundance of [the compound co-treated with Polycyclic Aromatic Hydrocarbons]] which results in increased expression of LITAF mRNA (PMID 29432896)
- [[Gasoline co-treated with 1-Butanol] results in increased abundance of [the compound co-treated with Polycyclic Aromatic Hydrocarbons]] which results in decreased expression of LIX1L mRNA (PMID 29432896)
- [[Gasoline co-treated with isobutyl alcohol] results in increased abundance of [the compound co-treated with Polycyclic Aromatic Hydrocarbons]] which results in decreased expression of LIX1L mRNA (PMID 29432896)
- [Gasoline results in increased abundance of [the compound co-treated with Polycyclic Aromatic Hydrocarbons]] which results in decreased expression of LIX1L mRNA (PMID 29432896)
- [Air Pollutants results in increased abundance of the compound] which results in increased expression of LLGL2 mRNA (PMID 37586242)
- [Air Pollutants results in increased abundance of the compound] which results in decreased expression of LLPH mRNA (PMID 37586242)
- [Air Pollutants results in increased abundance of the compound] which results in increased expression of LLPH mRNA (PMID 34015297)
- [[Gasoline co-treated with Ethanol] results in increased abundance of [the compound co-treated with Polycyclic Aromatic Hydrocarbons]] which results in decreased expression of LMBR1 mRNA (PMID 29432896)
- [Gasoline results in increased abundance of [the compound co-treated with Polycyclic Aromatic Hydrocarbons]] which results in decreased expression of LMBR1 mRNA (PMID 29432896)
- [Vehicle Emissions results in increased abundance of the compound] which results in increased expression of LMBR1 mRNA (PMID 36877189)
- [Vehicle Emissions results in increased abundance of the compound] which results in decreased expression of LMBRD1 mRNA (PMID 36877189)
- [Air Pollutants results in increased abundance of the compound analog] which results in decreased expression of LMF2 mRNA (PMID 38156290)
- [[Gasoline co-treated with 1-Butanol] results in increased abundance of [the compound co-treated with Polycyclic Aromatic Hydrocarbons]] which results in increased expression of LMF2 mRNA (PMID 29432896)
- [Vehicle Emissions results in increased abundance of the compound] which results in increased expression of LMF2 mRNA (PMID 36877189)
- [Vehicle Emissions results in increased abundance of the compound] which results in decreased expression of LMLN mRNA (PMID 36877189)
- [Air Pollutants results in increased abundance of the compound analog] which results in decreased expression of LMNA mRNA (PMID 38156290)
- [Air Pollutants results in increased abundance of the compound] which results in decreased expression of LMNA mRNA (PMID 38156290)
- [Gasoline results in increased abundance of [the compound co-treated with Polycyclic Aromatic Hydrocarbons]] which results in decreased expression of LMNA mRNA (PMID 29432896)
- [Vehicle Emissions results in increased abundance of the compound] which affects the expression of LMNA mRNA (PMID 36877189)
- [Air Pollutants results in increased abundance of the compound] which results in decreased expression of LMNB1 mRNA (PMID 37586242, 38156290)
- [Gasoline results in increased abundance of [the compound co-treated with Polycyclic Aromatic Hydrocarbons]] which results in decreased expression of LMNB1 mRNA (PMID 29432896)
- [Air Pollutants results in increased abundance of the compound] which results in increased expression of LMNTD2 mRNA (PMID 37586242)
- [Air Pollutants results in increased abundance of the compound analog] which results in increased expression of LMO4 mRNA (PMID 38156290)
- [[Gasoline co-treated with Ethanol] results in increased abundance of [the compound co-treated with Polycyclic Aromatic Hydrocarbons]] which results in increased expression of LMO4 mRNA (PMID 29432896)
- [Gasoline results in increased abundance of [the compound co-treated with Polycyclic Aromatic Hydrocarbons]] which results in increased expression of LMO4 mRNA (PMID 29432896)
- [Air Pollutants results in increased abundance of the compound] which results in decreased expression of LMOD1 mRNA (PMID 38156290)
- [[Gasoline co-treated with isobutyl alcohol] results in increased abundance of [the compound co-treated with Polycyclic Aromatic Hydrocarbons]] which results in decreased expression of LMOD3 mRNA (PMID 29432896)
- [Gasoline results in increased abundance of [the compound co-treated with Polycyclic Aromatic Hydrocarbons]] which results in decreased expression of LMOD3 mRNA (PMID 29432896)
- [Air Pollutants results in increased abundance of the compound] which results in decreased expression of LMTK3 mRNA (PMID 38156290)
- [Air Pollutants results in increased abundance of the compound] which results in increased expression of LMTK3 mRNA (PMID 37586242)

Compound: Particulate Matter (MeSH D052638)
